WDR76 (Homo sapiens): relations recorded in Comparative Toxicogenomics Database
This database curates links between chemicals and genes. Its gene-to-gene pairs are inferred by rule, often only because both genes are linked to the same chemical, so the cited papers may not show a direct effect.

WDR76 has its expression controlled by NOG [PMID 27188386].
WDR76 is affected by (-)-demecolcine [PMID 23649840]; 2,3,7,8-tetrachlorodibenzodioxine [PMID 21570461, 22574217, 26159488]; 3,3',4,4',5-pentachlorobiphenyl [PMID 23146750]; Arsenic Trioxide [PMID 26705709]; CGP 52608 [PMID 28238834]; Copper [PMID 20971185]; Dasatinib [PMID 20579391]; Enterolactone [PMID 19167446]; N(alpha)-methyl-L-tryptophan [PMID 31054353]; Vincristine [PMID 23649840]; all-trans-retinoic acid [PMID 33167477]; aristolochic acid A [PMID 33212167]; benzo[a]pyrene [PMID 20064835, 22228805, 32234424]; benzo[a]pyrene diol epoxide I [PMID 20382639]; bisphenol A [PMID 23146750, 25181051, 29275510, 30816183, 32145629]; calcitriol [PMID 21592394]; carbamazepine [PMID 25979313]; cisplatin [PMID 27594783]; copper(II) sulfate [PMID 19549813]; coumestrol [PMID 19167446]; crocidolite asbestos [PMID 29523930]; dioxygen [PMID 26516004]; dorsomorphin [PMID 27188386]; doxorubicin [PMID 29803840]; endosulfan [PMID 26159488].
WDR76 is affected by folic acid [PMID 24657277]; formaldehyde [PMID 23649840]; lucanthone [PMID 21148553]; methotrexate [PMID 24657277]; methyl methanesulfonate [PMID 23649840]; methylmercury chloride [PMID 28001369]; pentanal [PMID 26079696]; phenethyl isothiocyanate [PMID 26678675]; phenylmercury acetate [PMID 26272509, 27188386]; potassium dichromate [PMID 23718831]; sodium arsenite [PMID 28595984, 34032870]; sulforaphane [PMID 31838189]; sunitinib [PMID 31533062]; testosterone [PMID 21592394]; trichostatin A [PMID 26272509, 27188386]; triclosan [PMID 30510588]; urethane [PMID 28818685].
WDR76 is in a complex with RORA.